Data on one enzyme class from the literature (BRENDA) (part 6 of 8)

Localisation:
- KIFC1 is associated with membranous organelles, not associated with the mitotic spindle; Mus musculus [Zhang 2004a]
- axon; Doryteuthis pealeii, Drosophila sp. (in: flies) [Mitchison 1986, Schnapp 1992, Kirchner 1999]
- cilium; Tetrahymena thermophila [Awan 2004]
- cytoplasm; Doryteuthis pealeii, Mus musculus, Dictyostelium discoideum, Oryza sativa Japonica Group [Vale 1985, Santama 1998, Pollock 1999, Blocker 1997, Roehlk 2008, Zhang 2010]
- cytoplasm (axoplasm); Doryteuthis pealeii [Vale 1985, Mitchison 1986, Schnapp 1992, Lane 1999]
- cytosol; Doryteuthis pealeii, Xenopus laevis, Drosophila melanogaster [Schnapp 1990, Schnapp 1992, Lane 1999, Cha 2002]
- cytosol (KINA is important for cytoplasmic dynein accumulation to the plus ends of microtubules); Aspergillus nidulans [Zhang 2003]
- cytosol (the majority of large dense-core vesicle transport to the plasma membrane in beta-cells is mediated by kinesin I); Mus musculus [Varadi 2003]
- endoplasmic reticulum; Homo sapiens, Mus musculus, Dictyostelium discoideum [Lippincott-Schwartz 1995, Santama 1998, Kirchner 1999, Pollock 1999]
- endosome (kinesin KIF16B transports early endosomes to the plus end of microtubules); Homo sapiens [Hoepfner 2005]
- flagellum (the FLA3 KAP subunit is required for localization of kinesin-2 to the site of flagellar assembly and processive anterograde intraflagellar transport); Chlamydomonas sp. [Mueller 2005]
- Golgi apparatus; Homo sapiens, Doryteuthis pealeii [Lippincott-Schwartz 1995, Kirchner 1999]
- lysosome; Doryteuthis pealeii [Kirchner 1999]
- membrane (associated); Xenopus laevis [Lane 1999]
- microtubule; Homo sapiens, Mus musculus [DeBerg 2013]
- microtubule (binding site of plus-end-directed kinesin heavy chain (KHC) on microtubule); Drosophila sp. (in: flies) [Song 1996]
- microtubule (kinesin motor domain interacts with both alpha- and beta-tubulin); Drosophila sp. (in: flies) [Walker 1995]
- microtubule (kinesins bind mainly to beta tubulin with the switch-2 helix close to the intradimer interface between alpha and beta tubulin); Rattus norvegicus [Marx 2006]
- microtubule (orphan kinesin TbKIN-D associates with cytoskeletal microtubules and is distributed throughout the cytoskeleton at all cell cycle stages); Trypanosoma brucei [Hu 2012b]
- microtubule (paclitaxel-stabilized microtubules are used for activity assays); Homo sapiens [Schiemann 2010]
- microtubule (structure of the kinesin-microtubule complex, overview); Homo sapiens [Shang 2014]
- mitochondrion; Doryteuthis pealeii [Kirchner 1999]
- mitochondrion (kinesin light chain KLC3 can associate with mitochobdria); Rattus norvegicus [Zhang 2004b]
- mitochondrion (the motor is adapted to special requirements of mitochondrial shaping. A high local motor accumulation may allow microtubule interaction and local expansion of the mitochondrium); Neurospora crassa [Adio 2006]
- nucleus; Mus musculus, Rattus norvegicus, Oryza sativa Japonica Group [Santama 1998, Bisbal 2009, Zhang 2010]
- nucleus (KIFC1 accumulates at the nucleus after treatment with brefeldin A and nocodazole); Mus musculus [Zhang 2004a]
- phagosome (cytoplasmic kinesin localizes to phagosomes in vivo); Mus musculus [Blocker 1997]
- phragmoplast (specifically to the phragmoplast midzone during telophase and cytokinesis); Oryza sativa Japonica Group [Fang 2018]
- podosome (KIF1C is enriched at a subset of microtubule plus ends, that contact podosomes); Homo sapiens [Kopp 2006]

Source tissue:
- BC12 is mainly expressed in tissues undergoing cell division and secondary wall thickening; Oryza sativa Japonica Group [Zhang 2010]
- ascocarp; Neurospora crassa [Adio 2006]
- brain; Bos taurus, Mus musculus, Rattus norvegicus [Vale 1985, Yamazaki 1995, Nakagawa 1997, Kirchner 1999, Bisbal 2009]
- egg; Xenopus laevis [Lane 1999]
- embryo; Strongylocentrotus purpuratus, Mus musculus, Xenopus laevis, Drosophila melanogaster [Kuriyama 1995, Yamazaki 1995, Santama 1998, Lane 1999, van den Wildenberg 2008]
- embryo (brain); Gallus gallus [Jimeno 2006b]
- fibroblast; Homo sapiens, Mus musculus [Mitchison 1986, Lippincott-Schwartz 1995, Santama 1998]
- HCT-116 cell; Homo sapiens [Luo 2008]
- heart; Mus musculus [Nakagawa 1997]
- HeLa cell; Homo sapiens [Okumura 2006, Masuda 2011, Braun 2015]
- hippocampus; Mus musculus [Nakagawa 1997, Santama 1998]
- HL-60 cell; Homo sapiens [Okumura 2006]
- hypha (apex); Ustilago maydis [Schuchardt 2005]
- intestine; Mus musculus [Nakagawa 1997]
- J774 cell; Mus musculus [Blocker 1997]
- kidney; Mus musculus [Nakagawa 1997, Mans 2008]
- lung; Mus musculus [Nakagawa 1997]
- macrophage; Homo sapiens [Kopp 2006]
- MIN-6 cell; Mus musculus [Varadi 2003]
- MIN-6 cell (pancreatic beta-cell); Mus musculus [Varadi 2003]
- N1E-115 cell; Mus musculus [Mans 2008]
- neuron; Mus musculus, Homo sapiens [Santama 1998, DeBerg 2013]
- neuron (KIF4 colocalizes with the ribosomal protein P0 in dorsal root ganglia neurons); Rattus norvegicus [Bisbal 2009]
- NIH-3T3 cell; Mus musculus [Zhang 2004a]
- olfactory bulb; Mus musculus [Nakagawa 1997]
- oocyte; Drosophila melanogaster [Cha 2002]
- optic lobe; Doryteuthis pealeii [Vale 1985, Schnapp 1990, Schnapp 1992]
- panicle; Oryza sativa Japonica Group [Fang 2018]
- retina; Mus musculus [Jimeno 2006a]
- seed (high expression); Oryza sativa Japonica Group [Fang 2018]
- spermatozoon (epididymal); Rattus norvegicus [Zhang 2004b]
- spleen; Mus musculus [Nakagawa 1997]
- stem (highest expression); Oryza sativa Japonica Group [Fang 2018]
- testis; Mus musculus [Yamazaki 1995, Nakagawa 1997]
- Vero cell (african green monkey kidney cell line); Chlorocebus aethiops [Jouvenet 2004]
- WI-38 cell; Homo sapiens [Okumura 2006]

Post-translational modification:
- phosphoprotein (phosphorylation at serine 175/176 via c-Jun N-terminal kinase-3. Phosphorylation of kinesin-1 light chains affects the association of cargo with the motor); Homo sapiens, Mus musculus [DeBerg 2013]

Variants:
- RNAi knockdown 15 orphan kinesins in procyclic trypanosomes, RNAi of orphan kinesin TbKIN-D results in severe growth inhibition and cell death after 4 days, TbKIN-D mRNA is significantly depleted after RNAi for 2 days, and TbKIN-D protein is gradually depleted from the cells after RNAi impairing organelle segregation, while synthesis of the flagellum or flagellum attachment zone are not affected; Trypanosoma brucei [Hu 2012b]
- bc12 mutants display dwarfism resulting from a significant cell number reduction and brittleness due to an alteration in cellulose microfibril orientation and wall composition; Oryza sativa Japonica Group [Zhang 2010]
- construction of L2, DVK, and DSK loop2 mutants of the functional domain of Kif2C, the microtubule depolymerization activity of the DVK mutant is remarkably decreased compared to the wild-type, while the DSK mutant does not show microtubule depolymerization activity even at high concentrations; Homo sapiens [Wang 2015]
- disrupting the function of kinesin KIF4 slows temporal progression of Gag through its trafficking intermediates and inhibits virus-like particle production; Homo sapiens [Martinez 2008]
- mutant KHC-L5, loop L5 replaced by that of kinesin heavy chain. Substantially reduced sensitivity to ispinesib and other quinazoline Eg5 inhibitors; Homo sapiens [Luo 2007]
- A133D (ispinesib-resistant KSP mutant); Homo sapiens [Luo 2008]
- A133D (substantially reduced sensitivity to ispinesib and other quinazoline Eg5 inhibitors); Homo sapiens [Luo 2007]
- A247C (mutation in loop L11. Mutant retains normal enzymatic properties); Mus musculus [Yamada 2007]
- A356T (substantially reduced sensitivity to ispinesib and other quinazoline Eg5 inhibitors); Homo sapiens [Luo 2007]
- D130V (ispinesib-resistant KSP mutant); Homo sapiens [Luo 2008]
- D130V (mutation in the loop 5 region of the motor domain, screen of inhibitors against this mutant); Homo sapiens [Parrish 2007]
- D130V (substantially reduced sensitivity to ispinesib and other quinazoline Eg5 inhibitors); Homo sapiens [Luo 2007]
- I299F (substantially reduced sensitivity to ispinesib and other quinazoline Eg5 inhibitors); Homo sapiens [Luo 2007]
- K196A (motor domain, no activity); Trypanosoma brucei [Hu 2012a]
- L249C (mutation in loop L11. Vmax value is reduced by 20%. After modification by 4-phenylazophenyl maleimide, mutant exhibits reversible alterations in ATPase activity accompanied by cis-trans isomerization upon UV and VIS light irradiation. The APTase activity exhibited by the cis-isomer of the 4-phenylazophenyl maleimide bound to the mutant is half of that of the trans-isomer); Mus musculus [Yamada 2007]
- R210A (approx. 0.6% of wild-type kcat, ATP binding is comparable with wild-type); Drosophila melanogaster [Farrell 2002]
- R210K (essentially inactive, the point mutation in kinesin heavy chain disrups the ability of the enzyme active site to catalyze ATP P-O bond cleavage, pairing the inactive R210K subunit with a wild type subunit produces a dimer with essentially the full mechanochemical function of homodimeric wild type kinesin-1); Drosophila melanogaster [Thoresen 2008]
- R234K (motor domain amino acid residues 1-368, overall similar ATP affinity); Homo sapiens [Zhao 2010]
- S175A (site-directed mutagenesis, modifying residue 175 decreases the kinesin stall force and its velocity while working against a load); Mus musculus [DeBerg 2013]
- S175D (site-directed mutagenesis, modifying residue 175 decreases the kinesin stall force and its velocity while working against a load); Mus musculus [DeBerg 2013]
- S233C/R234K (motor domain amino acid residues 1-368, no ATP hydrolyzing mutant); Homo sapiens [Zhao 2010]
- V40E (the mutation in the motor domain of the enzyme significantly reduces its microtubule-dependent ATPase activity); Oryza sativa Japonica Group [Fang 2018]
- W127C (site-directed mutagenesis, cysteine-light Eg5 monomer, the cysteine is located in the center of L5 and replaces a tryptophan residue that makes a hydrophobic ring stacking interaction with Tyr211 in alpha3 in AMPPNP, the mutant shows slowlier product release compared to the wild-type); Homo sapiens [Muretta 2013]
- Y274A/R278A/K281A (the mutant severely reduces microtubule binding in all nucleotide conditions); Homo sapiens [Asenjo 2009]

Subunits:
- Eg5 is a homotetrameric kinesin-5 involved in centrosome separation and assembly of the bipolar mitotic spindle. The stable dimer Eg5-513 promotes robust plus-end-directed microtubule gliding at a rate similar to that of homotetrameric Eg5 in vitro. Eg5-513 exhibits slow ATP turnover, high affinity for ATP, and a weakened affinity for microtubules when compared to monomeric Eg5; Homo sapiens [Krzysiak 2006]
- inhibition of kinesin activity by its tail is mainly the product of allosteric inhibition induced by the intramolecular binding of kinesin tail domain to the motor domain; Homo sapiens [Yonekura 2006]
- the FLA3 KAP subunit is required for localization of kinesin-2 to the site of flagellar assembly and processive anterograde intraflagellar transport; Chlamydomonas sp. [Mueller 2005]
- the NcKin3 motor decorates microtubules at a stoichiometry of one head per alphabeta-tubulin heterodimer, forming an axial periodicity of 8 nm; Neurospora crassa [Marx 2008]
- unpolymerized tubulin binds to kinesin-1, causing tubulin-activated release of adenosine diphosphate. With no added nucleotide, each kinesin-1 dimer binds one tubulin heterodimer. In presence of adenylyl-imidodiphosphate, each kinesin-1 dimer binds two tubulin heterodimers. Existence of an ATP gate that operates independently of the microtubule lattice, by ATP-dependent release of steric or allosteric block on the tubulin binding site of the tethered kinesin-ADP head; Rattus norvegicus, Neurospora crassa [Alonso 2007]
- x * 49500, calculated for truncated NcKin3; Neurospora crassa [Marx 2008]
- dimer; Drosophila sp. (in: flies), Mus musculus, Rattus norvegicus, Homo sapiens, Neurospora crassa, Drosophila melanogaster [Kirchner 1999, Pollock 1999, Rice 1999, Case 2000, Tomishige 2000, Adio 2006, Hackney 2009]
- dimer (2 * 131000, calculated, full-length protein. 2 * 68000, calculated, truncated protein Kif3-592); Dictyostelium discoideum [Roehlk 2008]
- dimer (2 * 248000, Ddunc104, SDS-PAGE); Dictyostelium discoideum [Pollock 1999]
- dimer (KIF3A + KIF3B); Mus musculus [Yamazaki 1995]
- dimer (Kinesin-1 dimerizes via an extended stalk domain that forms a coiled coil, so that the two catalytic motor domains are situated at one end of the coiled-coil, while cargo-binding domains are found at the opposite end. During active motility, the dimerized motor domains take alternating, eight nanometer steps toward the microtubule plus end, tracking along single protofilaments, structure overview); Homo sapiens [Shang 2014]
- dimer (NcKin3 is dimeric but inactivates one of its motor heads to generate nonprocessive motility. The heads of the wild-type Nckin3 motor are strictly coupled via the neck domain, and the dimeric structure is required for proper detachment after one ATPase cycle); Neurospora crassa [Adio 2009b]
- dimer (SDS-PAGE); Homo sapiens [Kirchner 1999]
- dimer (molecular dynamics simulation and atomic details of the structural dynamics and energetics of three major ATPase states (ADP, APO, and ATP state) of a human kinesin-1 monomer in complex with a tubulin dimer); Homo sapiens [Chakraborty 2015]
- heterodimer; Homo sapiens [Asenjo 2009]
- heterodimer (x-ray crystallography); Schizosaccharomyces pombe [Grissom 2009]
- hexamer (6 * 110000, SDS-PAGE); Doryteuthis pealeii [Vale 1985]
- homodimer; Drosophila melanogaster [Thoresen 2008]
- homotetramer; Drosophila melanogaster, Homo sapiens [van den Wildenberg 2008, Nagarajan 2012]
- monomer; Mus musculus [Okada 2003]
- monomer (1 * 37360, KHC, molecular mass calculated from amino acid sequence predicted from nucleic acid sequence); Drosophila sp. (in: flies) [Song 1996]
- monomer (1 * 40000, calculated, truncated protein Kif3-342); Dictyostelium discoideum [Roehlk 2008]
- monomer (1 * 42119, deduced from nucleotide sequence, N-terminal truncated, His-tagged Eg5-367); Homo sapiens [Cochran 2004]
- monomer (1 * 44600, sedimentation velocity, N-terminal truncated, His-tagged Eg5-437); Homo sapiens [Cochran 2004]
- monomer (Unc104); Caenorhabditis elegans [Pollock 1999]
- tetramer (2 * 124000 + 2 * 64000, molecule comprises 2 heavy chains and a pair of light chains); Homo sapiens [Lippincott-Schwartz 1995]
- tetramer (a homotetramer-specific diffusive mode keeps full-length Eg5 attached to a microtubule for longer times at near physiological conditions); Xenopus laevis [Kapitein 2008]

Molecular weight:
- 110000 Da (6 * 110000, SDS-PAGE); Doryteuthis pealeii [Vale 1985]
- 114300 Da (truncated protein Kif3-592, calculated from Stokes' radius); Dictyostelium discoideum [Roehlk 2008]
- 118000 Da (Klp6p); Schizosaccharomyces pombe [Grissom 2009]
- 120000 Da; Doryteuthis pealeii, Homo sapiens [Vale 1985, Mitchison 1986, Rice 1999]
- 120000 Da (gel filtration); Bos taurus [Vale 1985]
- 120000 Da (predicted polypeptide); Doryteuthis pealeii [Mitchison 1986]
- 124000 Da (2 * 124000 + 2 * 64000, molecule comprises 2 heavy chains and a pair of light chains); Homo sapiens [Lippincott-Schwartz 1995]
- 131000 Da (2 * 131000, calculated, full-length protein. 2 * 68000, calculated, truncated protein Kif3-592); Dictyostelium discoideum [Roehlk 2008]
- 170000 Da (gel filtration); Dictyostelium discoideum [Pollock 1999]
- 184000 Da (Klp5p); Schizosaccharomyces pombe [Grissom 2009]
- 240000 Da (full-length protein, calculated from Stokes' radius); Dictyostelium discoideum [Roehlk 2008]
- 245000 Da (gel filtration); Dictyostelium discoideum [Pollock 1999]
- 248000 Da (2 * 248000, Ddunc104, SDS-PAGE); Dictyostelium discoideum [Pollock 1999]
- 250000 Da (recombinant KIF3A/B complex, gel filtration); Mus musculus [Yamazaki 1995]
- 350000 Da (native KIF3 complex, gel filtration); Mus musculus [Yamazaki 1995]
- 35900 Da (truncated protein Kif3-342, calculated from Stokes' radius); Dictyostelium discoideum [Roehlk 2008]
- 37360 Da (1 * 37360, KHC, molecular mass calculated from amino acid sequence predicted from nucleic acid sequence); Drosophila sp. (in: flies) [Song 1996]
- 40000 Da (1 * 40000, calculated, truncated protein Kif3-342); Dictyostelium discoideum [Roehlk 2008]
- 42119 Da (1 * 42119, deduced from nucleotide sequence, N-terminal truncated, His-tagged Eg5-367); Homo sapiens [Cochran 2004]
- 44600 Da (1 * 44600, sedimentation velocity, N-terminal truncated, His-tagged Eg5-437); Homo sapiens [Cochran 2004]
- 480000 Da (calculated from Stokes' radius); Dictyostelium discoideum [Pollock 1999]
- 49500 Da (x * 49500, calculated for truncated NcKin3); Neurospora crassa [Marx 2008]
- 520000 Da (full-length enzyme); Drosophila melanogaster [van den Wildenberg 2008]
- 600000 Da (gel filtration); Doryteuthis pealeii [Vale 1985]
- 64000 Da (2 * 124000 + 2 * 64000, molecule comprises 2 heavy chains and a pair of light chains); Homo sapiens [Lippincott-Schwartz 1995]
- 66000 Da; Homo sapiens [Kuriyama 1995]
- 66000 Da (SDS-PAGE); Drosophila melanogaster [Thoresen 2008]
- 68000 Da (2 * 131000, calculated, full-length protein. 2 * 68000, calculated, truncated protein Kif3-592); Dictyostelium discoideum [Roehlk 2008]
- 69000 Da (calculated from amino acid sequence); Homo sapiens [Kuriyama 1995]
- 80000-85000 Da (KIF3A, gel filtration); Mus musculus [Yamazaki 1995]
- 85000 Da (recombinant KIF3A, gel filtration); Mus musculus [Yamazaki 1995]
- 85280 Da (KIF3B, nucleotide sequence analysis); Mus musculus [Yamazaki 1995]
- 90000 Da (gel filtration); Drosophila sp. (in: flies) [Song 1996]
- 95000 Da (KIF3B, gel filtration); Mus musculus [Yamazaki 1995]

Enzyme: EC 5.6.1.3: plus-end-directed kinesin ATPase.

References:
[Vale 1985] Vale, R.D.; Reese, T.S.; Sheetz, M.P. Identification of a novel force-generating protein, kinesin, involved in microtubule-based motility (1985), Cell, 42, 39-50.
[Mitchison 1986] Mitchison, T.J. The role of microtubule polarity in the movement of kinesin and kinetochores (1986), J. Cell Sci. Suppl., 5, 121-128.
[Schnapp 1990] Schnapp, B.J.; Crise, B.; Sheetz, M.P.; Reese, T.S.; Khan, S. Delayed start-up of kinesin-driven microtubule gliding following inhibition by adenosine 5'-[beta,gamma-imido]triphosphate (1990), Proc. Natl. Acad. Sci. USA, 87, 10053-10057.
[Schnapp 1992] Schnapp, B.J.; Reese, T.S.; Bechtold, R. Kinesin is bound with high affinity to squid axon organelles that move to the plus-end of microtubules (1992), J. Cell Biol., 119, 389-399.
[Lippincott-Schwartz 1995] Lippincott-Schwartz, J.; Cole, N.B.; Marotta, A.; Conrad, P.A.; Bloom, G.S. Kinesin is the motor for microtubule-mediated Golgi-to-ER membrane traffic [published errata appear in J Cell Biol 1995 Mar;128(5):following 988 and 1995 May;129(3):893] (1995), J. Cell Biol., 128, 293-306.
[Kuriyama 1995] Kuriyama, R.; Kofron, M.; Essner, R.; Kato, T.; Dragas-Granoic, S.; Omoto, C.K.; Khodjakov, A. Characterization of a minus end-directed kinesin-like motor protein from cultured mammalian cells (1995), J. Cell Biol., 129, 1049-1059.
[Yamazaki 1995] Yamazaki, H.; Nakata, T.; Okada, Y.; Hirokawa, N. KIF3A/B: a heterodimeric kinesin superfamily protein that works as a microtubule plus end-directed motor for membrane organelle transport (1995), J. Cell Biol., 130, 1387-1399.
[Song 1996] Song, H.; Endow, S.A. Binding sites on microtubules of kinesin motors of the same or opposite polarity (1996), Biochemistry, 35, 11203-11209.
[Nakagawa 1997] Nakagawa, T.; Tanaka, Y.; Matsuoka, E.; Kondo, S.; Okada, Y.; Noda, Y.; Kanai, Y.; Hirokawa, N. Identification and classification of 16 new kinesin superfamily (KIF) proteins in mouse genome (1997), Proc. Natl. Acad. Sci. USA, 94, 9654-9659.
[Santama 1998] Santama, N.; Krijnse-Locker, J.; Griffiths, G.; Noda, Y.; Hirokawa, N.; Dotti, C.G. KIF2beta, a new kinesin superfamily protein in non-neuronal cells, is associated with lysosomes and may be implicated in their centrifugal translocation (1998), EMBO J., 17, 5855-5867.
[Lane 1999] Lane, J.D.; Allan, V.J. Microtubule-based endoplasmic reticulum motility in Xenopus laevis: activation of membrane-associated kinesin during development (1999), Mol. Biol., 10, 1909-1922.
[Kirchner 1999] Kirchner, J.; Woehlke, G.; Schliwa, M. Universal and unique features of kinesin motors: insights from a comparison of fungal and animal conventional kinesins (1999), Biol. Chem., 380, 915-921.
[Pollock 1999] Pollock, N.; de Hostos, E.L.; Turck, C.W.; Vale, R.D. Reconstitution of membrane transport powered by a novel dimeric kinesin motor of the Unc104/KIF1A family purified from Dictyostelium (1999), J. Cell Biol., 147, 493-506.
[Rice 1999] Rice, S.; Lin, A.W.; Safer, D.; Hart, C.L.; Naber, N.; Carragher, B.O.; Cain, S.M.; Pechatnikova, E.; Wilson-Kubalek, E.M.; Whittaker, M.; Pate, E.; Cooke, R.; Taylor, E.W.; Milligan, R.A.; Vale, R.D. A structural change in the kinesin motor protein that drives motility (1999), Nature, 402, 778-784.
[Case 2000] Case, R.B.; Rice, S.; Hart, C.L.; Ly, B.; Vale, R.D. Role of the kinesin neck linker and catalytic core in microtubule-based motility (2000), Curr. Biol., 10, 157-160.
[Tomishige 2000] Tomishige, M.; Vale, R.D. Controlling kinesin by reversible disulfide cross-linking. Identifying the motility-producing conformational change (2000), J. Cell Biol., 151, 1081-1092.
[Walker 1995] Walker, R.A. Ncd and kinesin motor domains interact with both alpha- and beta-tubulin (1995), Proc. Natl. Acad. Sci. USA, 92, 5960-5964.
[Blocker 1997] Blocker, A.; Severin, F.F.; Burkhardt, J.K.; Bingham, J.B.; Yu, H.; Olivo, J.C.; Schroer, T.A.; Hyman, A.A.; Griffiths, G. Molecular requirements for bi-directional movement of phagosomes along microtubules (1997), J. Cell Biol., 137, 113-129.
[Varadi 2003] Varadi, A.; Tsuboi, T.; Johnson-Cadwell, L.I.; Allan, V.J.; Rutter, G.A. Kinesin I and cytoplasmic dynein orchestrate glucose-stimulated insulin-containing vesicle movements in clonal MIN6 beta-cells (2003), Biochem. Biophys. Res. Commun., 311, 272-282.
[Farrell 2002] Farrell, C.M.; Mackey, A.T.; Klumpp, L.M.; Gilbert, S.P. The role of ATP hydrolysis for kinesin processivity (2002), J. Biol. Chem., 277, 17079-17087.
[Cochran 2004] Cochran, J.C.; Sontag, C.A.; Maliga, Z.; Kapoor, T.M.; Correia, J.J.; Gilbert, S.P. Mechanistic analysis of the mitotic kinesin Eg5 (2004), J. Biol. Chem., 279, 38861-38870.
[Jouvenet 2004] Jouvenet, N.; Monaghan, P.; Way, M.; Wileman, T. Transport of African swine fever virus from assembly sites to the plasma membrane is dependent on microtubules and conventional kinesin (2004), J. Virol., 78, 7990-8001.
[Zhang 2003] Zhang, J.; Li, S.; Fischer, R.; Xiang, X. Accumulation of cytoplasmic dynein and dynactin at microtubule plus ends in Aspergillus nidulans is kinesin dependent (2003), Mol. Biol. Cell, 14, 1479-1488.
[Cha 2002] Cha, B.J.; Serbus, L.R.; Koppetsch, B.S.; Theurkauf, W.E. Kinesin I-dependent cortical exclusion restricts pole plasm to the oocyte posterior (2002), Nat. Cell Biol., 4, 592-598.
[Okada 2003] Okada, Y.; Higuchi, H.; Hirokawa, N. Processivity of the single-headed kinesin KIF1A through biased binding to tubulin (2003), Nature, 424, 574-577.
[Hoepfner 2005] Hoepfner, S.; Severin, F.; Cabezas, A.; Habermann, B.; Runge, A.; Gillooly, D.; Stenmark, H.; Zerial, M. Modulation of receptor recycling and degradation by the endosomal kinesin KIF16B (2005), Cell, 121, 437-450.
[Awan 2004] Awan, A.; Bernstein, M.; Hamasaki, T.; Satir, P. Cloning and characterization of Kin5, a novel Tetrahymena ciliary kinesin II (2004), Cell Motil. Cytoskeleton, 58, 1-9.
[Zhang 2004a] Zhang, Y.; Sperry, A.O. Comparative analysis of two C-terminal kinesin motor proteins: KIFC1 and KIFC5A (2004), Cell Motil. Cytoskeleton, 58, 213-230.
[Zhang 2004b] Zhang, Y.; Oko, R.; van der Hoorn, F.A. Rat kinesin light chain 3 associates with spermatid mitochondria (2004), Dev. Biol., 275, 23-33.
[Krzysiak 2006] Krzysiak, T.C.; Wendt, T.; Sproul, L.R.; Tittmann, P.; Gross, H.; Gilbert, S.P.; Hoenger, A. A structural model for monastrol inhibition of dimeric kinesin Eg5 (2006), EMBO J., 25, 2263-2273.
[Jimeno 2006a] Jimeno, D.; Lillo, C.; Roberts, E.A.; Goldstein, L.S.B.; Williams, D.S. Kinesin-2 and photoreceptor cell death: requirement of motor subunits (2006), Exp. Eye Res., 82, 351-353.
[Jimeno 2006b] Jimeno, D.; Feiner, L.; Lillo, C.; Teofilo, K.; Goldstein, L.S.; Pierce, E.A.; Williams, D.S. Analysis of kinesin-2 function in photoreceptor cells using synchronous Cre-loxP knockout of Kif3a with RHO-Cre (2006), Invest. Ophthalmol. Vis. Sci., 47, 5039-5046.
[Adio 2006] Adio, S.; Bloemink, M.; Hartel, M.; Leier, S.; Geeves, M.A.; Woehlke, G. Kinetic and mechanistic basis of the non-processive Kinesin-3 motor NcKin3 (2006), J. Biol. Chem., 248, 37782-37793.
[Marx 2006] Marx, A.; Mueller, J.; Mandelkow, E.M.; Hoenger, A.; Mandelkow, E. Interaction of kinesin motors, microtubules, and MAPs (2006), J. Muscle Res. Cell Motil., 27, 125-137.
[Mueller 2005] Mueller, J.; Perrone, C.A.; Bower, R.; Cole, D.G.; Porter, M.E. The FLA3 KAP subunit is required for localization of kinesin-2 to the site of flagellar assembly and processive anterograde intraflagellar transport (2005), Mol. Biol. Cell, 16, 1341-1354.
[Schuchardt 2005] Schuchardt, I.; Assmann, D.; Thines, E.; Schuberth, C.; Steinberg, G. Myosin-V, kinesin-1, and kinesin-3 cooperate in hyphal growth of the fungus Ustilago maydis (2005), Mol. Biol. Cell, 16, 5191-5201.
[Kopp 2006] Kopp, P.; Lammers, R.; Aepfelbacher, M.; Woehlke, G.; Rudel, T.; Machuy, N.; Steffen, W.; Linder, S. The kinesin KIF1C and microtubule plus ends regulate podosome dynamics in macrophages (2006), Mol. Biol. Cell, 17, 2811-2823.
[Okumura 2006] Okumura, H.; Nakazawa, J.; Tsuganezawa, K.; Usui, T.; Osada, H.; Matsumoto, T.; Tanaka, A.; Yokoyama, S. Phenothiazine and carbazole-related compounds inhibit mitotic kinesin Eg5 and trigger apoptosis in transformed culture cells (2006), Toxicol. Lett., 166, 44-52.
[Yonekura 2006] Yonekura, H.; Nomura, A.; Ozawa, H.; Tatsu, Y.; Yumoto, N.; Uyeda, T.Q. Mechanism of tail-mediated inhibition of kinesin activities studied using synthetic peptides (2006), Biochem. Biophys. Res. Commun., 343, 420-427.
[Marx 2008] Marx, A.; Mueller, J.; Mandelkow, E.M.; Woehlke, G.; Bouchet-Marquis, C.; Hoenger, A.; Mandelkow, E. X-ray structure and microtubule interaction of the motor domain of Neurospora crassa NcKin3, a kinesin with unusual processivity (2008), Biochemistry, 47, 1848-1861.
[Roehlk 2008] Roehlk, C.; Rohlfs, M.; Leier, S.; Schliwa, M.; Liu, X.; Parsch, J.; Woehlke, G. Properties of the Kinesin-1 motor DdKif3 from Dictyostelium discoideum (2008), Eur. J. Cell Biol., 87, 237-249.
[Luo 2008] Luo, L.; Carson, J.D.; Molnar, K.S.; Tuske, S.J.; Coales, S.J.; Hamuro, Y.; Sung, C.M.; Sudakin, V.; Auger, K.R.; Dhanak, D.; Jackson, J.R.; Huang, P.S.; Tummino, P.J.; Copeland, R.A. Conformation-dependent ligand regulation of ATP hydrolysis by human KSP - activation of basal hydrolysis and inhibition of microtubule-stimulated hydrolysis by a single, small molecule modulator (2008), J. Am. Chem. Soc., 130, 7584-7591.
[Yamada 2007] Yamada, M.D.; Nakajima, Y.; Maeda, H.; Maruta, S. Photocontrol of kinesin ATPase activity using an azobenzene derivative (2007), J. Biochem., 142, 691-698.
[Parrish 2007] Parrish, C.A.; Adams, N.D.; Auger, K.R.; Burgess, J.L.; Carson, J.D.; Chaudhari, A.M.; Copeland, R.A.; Diamond, M.A.; Donatelli, C.A.; Duffy, K.J.; Faucette, L.F.; Finer, J.T.; Huffman, W.F.; Hugger, E.D.; Jackson, J.R.; Knight, S.D.; Luo, L.; Moore, M.L.; Newlander, K.A.; Ridgers, L.H.; Sakowicz, R.; Shaw, A.N.; Sung, C.-H.M. Novel ATP-competitive kinesin spindle protein inhibitors (2007), J. Med. Chem., 50, 4939-4952.
[Luo 2007] Luo, L.; Parrish, C.A.; Nevins, N.; McNulty, D.E.; Chaudhari, A.M.; Carson, J.D.; Sudakin, V.; Shaw, A.N.; Lehr, R.; Zhao, H.; Sweitzer, S.; Lad, L.; Wood, K.W.; Sakowicz, R.; Annan, R.S.; Huang, P.S.; Jackson, J.R.; Dhanak, D.; Copeland, R.A.; Auger, K.R. ATP-competitive inhibitors of the mitotic kinesin KSP that function via an allosteric mechanism (2007), Nat. Chem. Biol., 3, 722-726.
[Alonso 2007] Alonso, M.C.; Drummond, D.R.; Kain, S.; Hoeng, J.; Amos, L.; Cross, R.A. An ATP gate controls tubulin binding by the tethered head of kinesin-1 (2007), Science, 316, 120-123.
[Thoresen 2008] Thoresen, T.; Gelles, J. Processive movement by a kinesin heterodimer with an inactivating mutation in one head (2008), Biochemistry, 47, 9514-9521.
[Hackney 2009] Hackney, D.D.; Baek, N.; Snyder, A.C. Half-site inhibition of dimeric kinesin head domains by monomeric tail domains (2009), Biochemistry, 48, 3448-3456.
[van den Wildenberg 2008] van den Wildenberg, S.M.; Tao, L.; Kapitein, L.C.; Schmidt, C.F.; Scholey, J.M.; Peterman, E.J. The homotetrameric kinesin-5 KLP61F preferentially crosslinks microtubules into antiparallel orientations (2008), Curr. Biol., 18, 1860-1864.
[Mans 2008] Mans, D.A.; Lolkema, M.P.; van Beest, M.; Daenen, L.G.; Voest, E.E.; Giles, R.H. Mobility of the von Hippel-Lindau tumour suppressor protein is regulated by kinesin-2 (2008), Exp. Cell Res., 314, 1229-1236.
[Bisbal 2009] Bisbal, M.; Wojnacki, J.; Peretti, D.; Ropolo, A.; Sesma, J.; Jausoro, I.; Caceres, A. KIF4 mediates anterograde translocation and positioning of ribosomal constituents to axons (2009), J. Biol. Chem., 284, 9489-9497.
[Kapitein 2008] Kapitein, L.C.; Kwok, B.H.; Weinger, J.S.; Schmidt, C.F.; Kapoor, T.M.; Peterman, E.J. Microtubule cross-linking triggers the directional motility of kinesin-5 (2008), J. Cell Biol., 182, 421-428.
[Martinez 2008] Martinez, N.W.; Xue, X.; Berro, R.G.; Kreitzer, G.; Resh, M.D. Kinesin KIF4 regulates intracellular trafficking and stability of the human immunodeficiency virus type 1 Gag polyprotein (2008), J. Virol., 82, 9937-9950.
[Grissom 2009] Grissom, P.M.; Fiedler, T.; Grishchuk, E.L.; Nicastro, D.; West, R.R.; McIntosh, J.R. Kinesin-8 from fission yeast: a heterodimeric, plus-end-directed motor that can couple microtubule depolymerization to cargo movement (2009), Mol. Biol. Cell, 20, 963-972.
[Asenjo 2009] Asenjo, A.B.; Sosa, H. A mobile kinesin-head intermediate during the ATP-waiting state (2009), Proc. Natl. Acad. Sci. USA, 106, 5657-5662.
[Schiemann 2010] Schiemann, K.; Finsinger, D.; Zenke, F.; Amendt, C.; Knoechel, T.; Bruge, D.; Buchstaller, H.P.; Emde, U.; Staehle, W.; Anzali, S. The discovery and optimization of hexahydro-2H-pyrano[3,2-c]quinolines (HHPQs) as potent and selective inhibitors of the mitotic kinesin-5 (2010), Bioorg. Med. Chem. Lett., 20, 1491-1495.
[Adio 2009b] Adio, S.; Woehlke, G. Properties of the kinesin-3 NcKin3 motor domain and implications for neck function (2009), FEBS J., 276, 3641-3655.
[Zhang 2010] Zhang, M.; Zhang, B.; Qian, Q.; Yu, Y.; Li, R.; Zhang, J.; Liu, X.; Zeng, D.; Li, J.; Zhou, Y. Brittle Culm 12, a dual-targeting kinesin-4 protein, controls cell-cycle progression and wall properties in rice (2010), Plant J., 63, 312-328.
[Masuda 2011] Masuda, N.; Shimodaira, T.; Shiu, S.J.; Tokai-Nishizumi, N.; Yamamoto, T.; Ohsugi, M. Microtubule stabilization triggers the plus-end accumulation of Kif18A/kinesin-8 (2011), Cell Struct. Funct., 36, 261-267.
[Zhao 2010] Zhao, Y.C.; Kull, F.J.; Cochran, J.C. Modulation of the kinesin ATPase cycle by neck linker docking and microtubule binding (2010), J. Biol. Chem., 285, 25213-25220.
[Nagarajan 2012] Nagarajan, S.; Skoufias, D.A.; Kozielski, F.; Pae, A.N. Receptor-ligand interaction-based virtual screening for novel Eg5/kinesin spindle protein inhibitors (2012), J. Med. Chem., 55, 2561-2573.
[Hu 2012a] Hu, L.; Hu, H.; Li, Z. A kinetoplastid-specific kinesin is required for cytokinesis and for maintenance of cell morphology in Trypanosoma brucei (2012), Mol. Microbiol., 83, 565-578.
[Braun 2015] Braun, J.; Moeckel, M.M.; Strittmatter, T.; Marx, A.; Groth, U.; Mayer, T.U. Synthesis and biological evaluation of optimized inhibitors of the mitotic kinesin Kif18A (2015), ACS Chem. Biol., 10, 554-560.
[Chakraborty 2015] Chakraborty, S.; Zheng, W. Decrypting the structural, dynamic, and energetic basis of a monomeric kinesin interacting with a tubulin dimer in three ATPase states by all-atom molecular dynamics simulation (2015), Biochemistry, 54, 859-869.
[Shang 2014] Shang, Z.; Zhou, K.; Xu, C.; Csencsits, R.; Cochran, J.C.; Sindelar, C.V. High-resolution structures of kinesin on microtubules provide a basis for nucleotide-gated force-generation (2014), eLife, 3, e04686.
[DeBerg 2013] DeBerg, H.A.; Blehm, B.H.; Sheung, J.; Thompson, A.R.; Bookwalter, C.S.; Torabi, S.F.; Schroer, T.A.; Berger, C.L.; Lu, Y.; Trybus, K.M.; Selvin, P.R. Motor domain phosphorylation modulates kinesin-1 transport (2013), J. Biol. Chem., 288, 32612-32621.
[Muretta 2013] Muretta, J.M.; Behnke-Parks, W.M.; Major, J.; Petersen, K.J.; Goulet, A.; Moores, C.A.; Thomas, D.D.; Rosenfeld, S.S. Loop L5 assumes three distinct orientations during the ATPase cycle of the mitotic kinesin Eg5: a transient and time-resolved fluorescence study (2013), J. Biol. Chem., 288, 34839-34849.
[Wang 2015] Wang, W.; Shen, T.; Guerois, R.; Zhang, F.; Kuerban, H.; Lv, Y.; Gigant, B.; Knossow, M.; Wang, C. New insights into the coupling between microtubule depolymerization and ATP hydrolysis by kinesin-13 protein Kif2C (2015), J. Biol. Chem., 290, 18721-18731.
[Hu 2012b] Hu, H.; Hu, L.; Yu, Z.; Chasse, A.E.; Chu, F.; Li, Z. An orphan kinesin in trypanosomes cooperates with a kinetoplastid-specific kinesin to maintain cell morphology by regulating subpellicular microtubules (2012), J. Cell Sci., 125, 4126-4136.
[Fang 2018] Fang, J.; Yuan, S.; Li, C.; Jiang, D.; Zhao, L.; Peng, L.; Zhao, J.; Zhang, W.; Li, X. Reduction of ATPase activity in the rice kinesin protein Stemless Dwarf1 inhibits cell division and organ development (2018), Plant J., 96, 620-634.